# SO3277 regulon

Organism: Shewanella sp W3-18-1
Source: RegPrecise 3
Regulator type: Transcription factor
Regulation mode: repressor
Size: 3 genes in 2 operons
Method: comparative genomics reconstruction; positions are relative to the first gene's start codon

Regulated operons:
Operon SO3277
  Sites: ACTAGACTTGTTAGTCTAGA at -98 (score 5.6); ACTAGACTGTCTAGTCTATT at -70 (score 6.7)
  SO3277 (Sputw3181_1373): Transcriptional regulator, TetR family
Operon SO3278-SO3279
  Sites: AATAGACTAGACAGTCTAGT at -88 (score 6.7); TCTAGACTAACAAGTCTAGT at -60 (score 5.6)
  SO3278 (Sputw3181_1372): RND family efflux transporter MFP subunit
  SO3279 (Sputw3181_1371): acriflavine/multidrug efflux protein, AcrB/AcrD/AcrF family

Biological process: Multidrug resistance
Regulator family: TetR
Regulator locus tag: Sputw3181_1373
Regulog: SO3277 - Shewanellaceae
